# BACH2 (BACH transcriptional regulator 2)

Organism: Homo sapiens
Source: CollecTRI2
Regulator class: DNA-binding transcription factor
Content: signed links from curated resources and from text mining of abstracts (ExTRI2); counts in brackets are statements of an increase or a decrease

Activated targets (7):
- BCL2 (BCL2 apoptosis regulator): ExTRI2, TRRUST, NTNU Curated (2 up, 1 down); PMID 18929412, 28123644, 24367030
- BCL2L1 (BCL2 like 1): ExTRI2 (3 up, 0 down); PMID 29540581, 28123644
- FGF4 (fibroblast growth factor 4): ExTRI2, GEREDB, NTNU Curated (3 up, 0 down); PMID 10669750
- FOXP3 (forkhead box P3): ExTRI2 (4 up, 0 down); PMID 29743573, 24367030
- IL21 (interleukin 21): ExTRI2; PMID 30833348
- MCL1 (MCL1 apoptosis regulator, BCL2 family member): ExTRI2; PMID 24367030
- OTUD5 (OTU deubiquitinase 5): ExTRI2; PMID 29511557

Repressed targets (50):
- AKAP6 (A-kinase anchoring protein 6): ExTRI2; PMID 36105283
- FOS (Fos proto-oncogene, AP-1 transcription factor subunit): ExTRI2; PMID 33393145
- IL9 (interleukin 9): ExTRI2 (2 up, 2 down); PMID 31451674, 33249782
- IL2RA (interleukin 2 receptor subunit alpha): ExTRI2; PMID 33979619
- PRDM1 (PR/SET domain 1): ExTRI2, NTNU Curated (1 up, 24 down); PMID 17046816, 18256039, 26786103, 25123280, 30654767, 21296099, 28011866, 37148421 and 8 more
- HBB (hemoglobin subunit beta): GOA; PMID 8887638
- CXCR5 (C-X-C motif chemokine receptor 5): ExTRI2 (1 up, 4 down); PMID 31552021, 30971440, 37888952
- GPX4 (glutathione peroxidase 4): ExTRI2; PMID 37532764
- CSF1R (colony stimulating factor 1 receptor): ExTRI2; PMID 28273455
- MAF (MAF bZIP transcription factor): ExTRI2; PMID 31552021
- ARG1 (arginase 1): ExTRI2; PMID 24127487
- UBASH3A (ubiquitin associated and SH3 domain containing A): ExTRI2; PMID 36324153
- IL5 (interleukin 5): ExTRI2 (0 up, 2 down); PMID 28216546
- MAFK (MAF bZIP transcription factor K): ExTRI2; PMID 17046816
- PTPN2 (protein tyrosine phosphatase non-receptor type 2): ExTRI2; PMID 24608439
- RIPK3 (receptor interacting serine/threonine kinase 3): ExTRI2; PMID 36448459
- IL2 (interleukin 2): ExTRI2, TRRUST, CytReg, NTNU Curated, DoRothEA_A (7 up, 4 down); PMID 18769450, 28855027
- IL10 (interleukin 10): ExTRI2 (1 up, 1 down); PMID 37045832, 34764490
- RIPK1 (receptor interacting serine/threonine kinase 1): ExTRI2; PMID 36448459
- IL22 (interleukin 22): ExTRI2; PMID 31501353
- HMOX1 (heme oxygenase 1): ExTRI2, GEREDB (0 up, 8 down); PMID 17018862, 29216925, 21444915, 34039348
- MLKL (mixed lineage kinase domain like pseudokinase): ExTRI2; PMID 36448459
- XBP1 (X-box binding protein 1): ExTRI2, TRRUST, SIGNOR (0 up, 7 down); PMID 24821775, 24277074, 31961063
- GATA3 (GATA binding protein 3): ExTRI2; PMID 36033397
- SLC7A11 (solute carrier family 7 member 11): ExTRI2; PMID 37532764
- BAX (BCL2 associated X, apoptosis regulator): ExTRI2; PMID 28123644
- BATF3 (basic leucine zipper ATF-like transcription factor 3): ExTRI2 (0 up, 4 down); PMID 29529253, 27581382
- IL33R (interleukin 33 receptor): ExTRI2; PMID 23754397
- IRF4 (interferon regulatory factor 4): ExTRI2 (0 up, 6 down); PMID 33249782, 36033397, 31937752, 25678371, 24127487
- BATF (basic leucine zipper ATF-like transcription factor): ExTRI2 (0 up, 5 down); PMID 29529253, 27581382, 36033397
- CDKN1A (cyclin dependent kinase inhibitor 1A): ExTRI2 (2 up, 1 down); PMID 16631738, 29540581
- IL4 (interleukin 4): ExTRI2 (0 up, 2 down); PMID 27581382, 29529253
- TIGIT (T cell immunoreceptor with Ig and ITIM domains): ExTRI2; PMID 30833348
- EZH2 (enhancer of zeste 2 polycomb repressive complex 2 subunit): ExTRI2; PMID 37256149
- KLRG1 (killer cell lectin like receptor G1): ExTRI2 (0 up, 2 down); PMID 29669243, 29625895
- NPRL3 (NPR3 like, GATOR1 complex subunit): ExTRI2; PMID 10809773
- ASCL2 (achaete-scute family bHLH transcription factor 2): ExTRI2; PMID 30971440
- CCR4 (C-C motif chemokine receptor 4): ExTRI2; PMID 23754397
- CEBPB (CCAAT enhancer binding protein beta): ExTRI2; PMID 28273455
- IGHD (immunoglobulin heavy constant delta): ExTRI2; PMID 9755173
- IFNG (interferon gamma): ExTRI2 (0 up, 2 down); PMID 33144667, 26731475
- BCL2L11 (BCL2 like 11): ExTRI2 (0 up, 3 down); PMID 35716600, 28123644, 24367030
- MAP3K7 (mitogen-activated protein kinase kinase kinase 7): ExTRI2; PMID 28256087
- MAP2K7 (mitogen-activated protein kinase kinase 7): ExTRI2; PMID 24608439
- SDC1 (syndecan 1): ExTRI2; PMID 24277074
- AHR (aryl hydrocarbon receptor): ExTRI2 (0 up, 2 down); PMID 29511557, 31501353
- TP53 (tumor protein p53): ExTRI2, NTNU Curated (4 up, 1 down); PMID 23852341, 28030830
- CHIA (chitinase acidic): ExTRI2 (0 up, 2 down); PMID 24127487
- BCL6 (BCL6 transcription repressor): ExTRI2 (0 up, 3 down); PMID 30833348
- SPI1 (Spi-1 proto-oncogene): ExTRI2; PMID 33249782

Targets with no sign in the literature, given a negative sign by the database's default rules (12):
- GDF15 (growth differentiation factor 15): ExTRI2; PMID 21682879
- LIMS2 (LIM zinc finger domain containing 2): ExTRI2; PMID 24858026
- RLN1 (relaxin 1): ExTRI2; PMID 21682879
- PRKD1 (protein kinase D1): ExTRI2; PMID 24858026
- TIMP3 (TIMP metallopeptidase inhibitor 3): ExTRI2; PMID 36499314
- POPDC3 (popeye domain cAMP effector 3): ExTRI2; PMID 24858026
- RLN2 (relaxin 2): ExTRI2; PMID 21682879
- PGC (progastricsin): ExTRI2; PMID 21682879
- CCND3 (cyclin D3): ExTRI2; PMID 28993481
- ACP3 (acid phosphatase 3): ExTRI2; PMID 21682879
- LRRC3B (leucine rich repeat containing 3B): ExTRI2; PMID 24858026
- NFATC1 (nuclear factor of activated T cells 1): ExTRI2; PMID 35544467
